Potential Farnesylated proteins

Organism: Plasmodium falciparum 3D7
Source: Malaria Parasite Metabolic Pathways (MPMP)

Category: Biochemistry > Post-translational - Single amino acid modification

Roles in the map and the genes that fill them:
- PF3D7_0109850: phosphatidate cytidylyltransferase, putative
- PF3D7_0212900: arginyl-trna--protein transferase
- PF3D7_0323300
- PF3D7_0517900: zinc finger protein, putative
- PF3D7_0716100: protein SDA1, putative
- PF3D7_0718700: conserved Plasmodium membrane protein, unknown function
- PF3D7_0824800
- PF3D7_0832400: PIR protein stevor
- PF3D7_0908600: ribosomal RNA methyltransferase, putative
- PF3D7_0935800: cytoadherence linked asexual protein 9
- PF3D7_1008400: 26S protease regulatory subunit 4, putative
- PF3D7_1017000: DNA polymerase delta catalytic subunit
- PF3D7_1019500: tmem94 domain-containing protein, putative
- PF3D7_1127600: CRAL/TRIO domain-containing protein, putative
- PF3D7_1140600: conserved Plasmodium protein, unknown function
- PF3D7_1201500: XPA binding protein 1, putative
- PF3D7_1214100: GPI ethanolamine phosphate transferase 3, putative
- PF3D7_1215200: peptidyl-prolyl cis-trans isomerase
- PF3D7_1243800: WD repeat-containing protein 82, putative
- PF3D7_1325200: lactate dehydrogenase
- PF3D7_1337000: mitochondrial intermediate peptidase, putative
- PF3D7_1465800: dynein beta chain, putative
- PF3D7_0917000: condensin complex subunit 3, putative? cnd3
- PF3D7_1212300: WD repeat-containing protein, putative
- PF3D7_1408000: plasmepsin II
- PF3D7_1471200: inorganic anion exchanger, inorganic anion antiporter, SulP
- PF3D7_0717400: queuine tRNA-ribosyltransferase, putative
- PF3D7_0523400: DnaJ protein, putative
- PF3D7_1112600
- PF3D7_1322100: set domain-containing protein 2
- PF3D7_1356400: phosphatase 2A regulatory subunit-related protein, putative
- PF3D7_1432500: RNA methyltransferase, putative
- PF3D7_0218300
- PF3D7_0310500
- PF3D7_0402800
- PF3D7_0629700: SET domain protein, putative
- PF3D7_0722600: U3 small nucleolar RNA-associated protein 7, putative
- PF3D7_0910600: SNARE protein
- PF3D7_1144500: SUMO-activating enzyme subunit 1
- PF3D7_1229900: conserved Plasmodium protein, unknown function
- PF3D7_1233200: conserved Plasmodium protein, unknown function
- PF3D7_0100100
- PF3D7_0216100: conserved Plasmodium protein, unknown function
- PF3D7_0712000: erythrocyte membrane protein 1, PfEMP1
- PF3D7_0722000: conserved Plasmodium protein, unknown function
- PF3D7_0900100: erythrocyte membrane protein 1, PfEMP1
- PF3D7_0937800
- PF3D7_1219300: erythrocyte membrane protein 1, PfEMP1
- PF3D7_1240300: erythrocyte membrane protein 1, PfEMP1
- PF3D7_1240900: erythrocyte membrane protein 1, PfEMP1
- PF3D7_1345600: inner membrane complex protein
- PF3D7_0403800: alpha/beta hydrolase, putative
- PF3D7_0405200
- PF3D7_0501800: chromatin assembly factor 1 subunit a CAF1A
- PF3D7_0533100
- PF3D7_0720000: exosome complex component CSL4, putative
- PF3D7_0824900: conserved Plasmodium protein, unknown function
- PF3D7_0907600: translation initiation factor SUI1, putative
- PF3D7_0926100: protein kinase, putative
- PF3D7_1112100: conserved Plasmodium protein, unknown function
- PF3D7_1308400
- PF3D7_1437000: N-acetyltransferase, putative
- PF3D7_1471600: apical polar ring protein apr2, putative
- PF3D7_0935400: gametocyte development protein 1
- PF3D7_1122100: GPI transamidase component GPI16, putative
- PF3D7_1208800: zinc finger protein, putative
- PF3D7_1438500: cleavage and polyadenylation specificity factor subunit 3, putative
- PF3D7_0405400: pre-mRNA-processing-splicing factor 8, putative
- PF3D7_0106000: conserved Plasmodium protein, unknown function
- PF3D7_0307900: conserved Plasmodium protein, unknown function
- PF3D7_0406800
- PF3D7_0407100: methyltransferase, putative
- PF3D7_0421700
- PF3D7_0516400
- PF3D7_0626800: pyruvate kinase
- PF3D7_0703900: conserved Plasmodium membrane protein, unknown function
- PF3D7_0715200
- PF3D7_0806600: kinesin-like protein, putative
- PF3D7_0820600: conserved Plasmodium membrane protein, unknown function
- PF3D7_0901100: rifin
- PF3D7_0918600: ATP-dependent DNA helicase Q1; bloom protein homolog
- PF3D7_0937300
- PF3D7_1218600: arginine-tRNA ligase; arginyl-tRNA synthetase
- PF3D7_1254000: rifin
- PF3D7_1301000
- PF3D7_1402300: 26S proteasome regulatory subunit RPN6
- PF3D7_1419600: conserved Plasmodium protein, unknown function
- PF3D7_1434500
- PF3D7_1437700: succinyl-CoA ligase, putative
- PF3D7_0112200
- PF3D7_1205100: O-phosphoseryl-tRNA(Sec) selenium transferase, putative
- PF3D7_1103800: CCR4-NOT transcription complex subunit not1-g, putative
- PF3D7_1468000: conserved Plasmodium protein, unknown function
- PF3D7_0400300
- PF3D7_0419900: phosphatidylinositol 4-kinase, putative
- PF3D7_1302500: aaa domain-containing protein, putative
- PF3D7_1433800: conserved Plasmodium protein, unknown function
- PF3D7_0222700
- PF3D7_0313400: conserved Plasmodium protein, unknown function
- PF3D7_0418000
- PF3D7_0515700: glideosome-associated protein 40, putative
- PF3D7_0518700
- PF3D7_0617100: AP-2 complex subunit alpha, putative
- PF3D7_0713900: conserved Plasmodium protein, unknown function
- PF3D7_0719500: LEM3/CDC50 family protein, putative
- PF3D7_0723100: conserved Plasmodium protein, unknown function
- PF3D7_0727000: vacuolar protein sorting-associated protein 53, putative
- PF3D7_0815100: heptatricopeptide repeat and rap domain-containing protein, putative
- PF3D7_0904100: AP-4 complex subunit epsilon, putative
- PF3D7_1003700: mkt1 domain-containing protein, putative
- PF3D7_1034400: flavoprotein subunit of succinate dehydrogenase
- PF3D7_1129600: phosphatidylinositol-4-phosphate 5-kinase, putative
- PF3D7_1139900: ER membrane protein complex subunit 8, putative
- PF3D7_1409700
- PF3D7_1417600
